Target: PER3
Organism: Homo sapiens
Identifier: P56645
Protein name: Period circadian protein homolog 3

Regulation collected from pathway and interaction resources:
1. CSNK1E (Casein kinase I isoform epsilon) inhibits PER3 [HPRD, PhosphoPoint, PhosphoSite, SIGNOR, SPIKE, iPTMnet; PMID 10899319, 11865049, 16189514]
2. CSNK1D (Casein kinase I isoform delta) inhibits PER3 [HPRD, PhosphoPoint, SIGNOR, SPIKE; PMID 11865049, 16189514]
3. Signalling regulators without a cited paper, each activates PER3: BTK, NRBP2 [Wang]
4. BMAL1 (Basic helix-loop-helix ARNT-like protein 1) induces transcription of PER3 [ARACNe-GTEx, ExTRI, GEREDB, KEGG, SIGNOR, TRRUST, DoRothEA confidence A; PMID 20215567, 20576619, 20852621, 22750052]
5. CLOCK (Circadian locomoter output cycles protein kaput) induces transcription of PER3 [ExTRI, KEGG, SIGNOR, TRRUST, DoRothEA confidence A; PMID 20852621, 22750052]
6. ESR2 (Estrogen receptor beta) regulates transcription of PER3 [PAZAR; PMID 21235772]
7. SMARCA4 (SWI/SNF-related matrix-associated actin-dependent regulator of chromatin subfamily A member 4) regulates transcription of PER3 [PAZAR; PMID 19505939]
8. hsa-miR-103-2*;hsa-miR-103a-2* targets the mRNA of PER3 [ncRDeathDB; PMID 24393525]
9. hsa-miR-103-as targets the mRNA of PER3 [ncRDeathDB; PMID 24393525]
10. hsa-miR-103a-3p targets the mRNA of PER3 [ncRDeathDB; PMID 24393525]
11. Phosphorylation at Ser622 by CSNK1E [HPRD, KEA, SIGNOR; PMID 11865049]
12. Phosphorylation at Ser625 by CSNK1E [HPRD, KEA, SIGNOR; PMID 11865049]
13. Phosphorylation at Ser628 by CSNK1E [HPRD, KEA, SIGNOR; PMID 11865049]
14. Phosphorylation at Ser633 by CSNK1E [HPRD, KEA, SIGNOR; PMID 11865049]
15. Phosphorylation at Ser634 by CSNK1E [HPRD, KEA, SIGNOR; PMID 11865049]
16. Phosphorylation at Thr635 by CSNK1E [HPRD, KEA, SIGNOR; PMID 11865049]
17. Binding partners, no direction known: CRY1 [HPRD, SPIKE; PMID 10428031, 10531061, 16189514]; PER1 [BioGRID, HPRD, SPIKE; PMID 10837028, 16189514]; SP1 [HPRD, SPIKE; PMID 7622044, 15523643, 16623715]

Intercellular roles and location: intracellular
SIGNOR pathways: Circadian clock